Pi4ka (MGI:MGI:2448506)
Organism: Mus musculus
Type: Gene Ontology causal activity model

Annotated activities:
- Pi4ka has 1-phosphatidylinositol 4-kinase activity; occurs in Schwann cell; part of myelination in peripheral nervous system [mutant phenotype: PMID 29874576]
- Pi4ka has 1-phosphatidylinositol 4-kinase activity; causally upstream of or within Schwann cell migration; occurs in Schwann cell [mutant phenotype: PMID 29874576]
- Pi4ka has 1-phosphatidylinositol 4-kinase activity; causally upstream of or within actin cytoskeleton organization; occurs in Schwann cell [mutant phenotype: PMID 29874576]